Organism: Homo sapiens
Modification: polyubiquitination

Substrates and sites (the sources may list a subunit or partner of the modifying enzyme):
- CTNNB1: Lys666 [SIGNOR; PMID 20181957]; Lys671 [SIGNOR; PMID 20181957]

Enzyme: TBL1X
Protein name: F-box-like/WD repeat-containing protein TBL1X